Reaction: 10-formyltetrahydrofolate-[Glu](6) + L-glutamate = 10-formyltetrahydrofolate-[Glu](7) + H2O
Mass and charge balanced.

The same reaction in each source database:
- BiGG: L-Glutamate + 10-formyltetrahydrofolate-[Glu](6) = H2O H2O + 10-formyltetrahydrofolate-[Glu](7)
- BiGG: 10-formyltetrahydrofolate-[Glu](6) + L-Glutamate = 10-formyltetrahydrofolate-[Glu](7) + H2O H2O
- VMH: Water + 10-formyltetrahydrofolate-[Glu](7) => L-glutamate + 10-formyltetrahydrofolate-[Glu](6)
- VMH: 10-formyltetrahydrofolate-[Glu](7) + Water => 10-formyltetrahydrofolate-[Glu](6) + L-glutamate

Names: Gamma-glutamyl hydrolase (10FTHF7GLU), extracellular; Gamma-glutamyl hydrolase (10FTHF7GLU), lysosomal

Source identifiers: BiGG GGH_10FTHF7GLUe, BiGG GGH_10FTHF7GLUl, VMH GGH_10FTHF7GLUe, VMH GGH_10FTHF7GLUl
MetaNetX MNXR100119
